Organism: Mus musculus

Receptors in cell-cell communication lists:
- Adora1 (Adenosine receptor A1): listed by LIANA mouse consensus
- Adora2a (Adenosine receptor A2a): listed by LIANA mouse consensus
- Adora2b (Adenosine receptor A2b): listed by LIANA mouse consensus
- Adora3 (Adenosine receptor A3): listed by LIANA mouse consensus

Ligand: Ado
Protein name: 2-aminoethanethiol dioxygenase